Organism: Thermotoga neapolitana DSM 4359
Source: RegPrecise 3
Regulator type: RNA regulatory element
Size: 4 genes in 1 operons
Method: comparative genomics reconstruction; positions are relative to the first gene's start codon

Regulated operons:
- thi4-thiC-TM0789-thiDN. Element: ACCCTTCCCCAGGGG... at -163 (score 76). Genes: thi4 (CTN_1791): Thiazole synthase Thi4; thiC (CTN_1790): Thiamin biosynthesis protein ThiC; TM0789 (CTN_1789): Xylose isomerase domain-containing protein; thiDN (CTN_1788): Phosphomethylpyrimidine kinase (EC 2.7.4.7) / Thiamin-phosphate synthase ThiN (EC 2.5.1.3).

Regulon: TPP regulon
Biological process: Thiamine biosynthesis
Effector: Thiamine pyrophosphate
Regulator family: RF00059
Regulog: TPP - Thermotogales
